ptger1a, prostaglandin E receptor 1a (subtype EP1) (Danio rerio)
============================================================

Lipid-related gene in the LIPID MAPS Proteome Database (LMP012057). Gene ID 559315. UniProt D0EXE3.

Synonyms: ptger1b
Similarity: Belongs to the G-protein coupled receptor 1 family.
GO function: prostaglandin E receptor activity (IEA); thromboxane receptor activity (IEA)
GO component: integral component of membrane (IEA)
Domains: G protein-coupled receptor, rhodopsin-like; GPCR, rhodopsin-like, 7TM; Prostanoid EP1 receptor; Prostanoid receptor; Thromboxane receptor